A lipid-related gene of Arabidopsis thaliana (LIPID MAPS Proteome Database).

EC Number: 2.3.1.16
Summary: EC2.3.1.16 thiolase.
Catalytic Activity: Acyl-CoA + acetyl-CoA = CoA + 3-oxoacyl-CoA.
Function: Involved in fatty-acid beta-oxidation prior to gluconeogenesis during germination and subsequent seedling growth. Implicated in jasmonic acid (JA) biosynthesis (By similarity). {ECO:0000250}.
Pathway: Lipid metabolism; fatty acid metabolism.
Similarity: Belongs to the thiolase family. {ECO:0000305}.
Subcellular Location: Peroxisome {ECO:0000250}.
Subunit: Homodimer. {ECO:0000250}.
Tissue Specificity: Low levels in seedlings and leaves. {ECO:0000269 PubMed:11696182, ECO:0000269 PubMed:15141068}.
KEGG pathways: Biosynthesis of unsaturated fatty acids; Peroxisome
GO function: acetyl-CoA C-acyltransferase activity (IEA)
GO process: oxylipin biosynthetic process (IEA)
GO component: peroxisome (IDA); vacuole (IDA)
Domains: Thiolase; Thiolase, C-terminal; Thiolase, N-terminal; Thiolase, active site; Thiolase, acyl-enzyme intermediate active site; Thiolase, conserved site; Thiolase-like; Thiolase-like, subgroup

Together, these records describe PKT4, 3-ketoacyl-CoA thiolase 1 (Arabidopsis thaliana).